Metabolism of lipids (SBML model, repository systemsomicslab/MSLipidMapper) (part 4 of 6)

Organism: Plasmodium falciparum 3D7
Annotated as: Reactome R-PFA-556833, GO:0006629

This event has been computationally inferred from an event that has been demonstrated in another species.The inference is based on the homology mapping from PANTHER. Briefly, reactions for which all involved PhysicalEntities (in input, output and catalyst) have a mapped orthologue/paralogue (for complexes at least 75% of components must have a mapping) are inferred to the other species. High level events are also inferred for these events to allow for easier navigation.More details and caveats of the event inference in Reactome. For details on PANTHER see also: http://www.pantherdb.org/about.jsp

24. SCD5 desaturates ST-CoA to OLE-CoA: 2 Fe(2+)Cb5 [cytosol] + ST-CoA [cytosol] + 2 H+ [cytosol] + O2 [cytosol] => 2 Fe(3+)Cb5 [cytosol] + OLE-CoA [cytosol] + 2 H2O [cytosol]
   catalyst: SCD5 dimer [endoplasmic reticulum membrane]
   Reactome R-PFA-8847579, GO:0004768, EC 1.14.19.1
   This event has been computationally inferred from an event that has been demonstrated in another species.The inference is based on the homology mapping from PANTHER. Briefly, reactions for which all involved PhysicalEntities (in input, output and catalyst) have a mapped orthologue/paralogue (for complexes at least 75% of components must have a mapping) are inferred to the other species. High level events are also inferred for these events to allow for easier navigation.More details and caveats of the event inference in Reactome. For details on PANTHER see also: http://www.pantherdb.org/about.jsp
25. Cho transports from the extracellular space to the cytosol: Cho [extracellular region] => Cho [cytosol]
   catalyst: CTL1-5 [plasma membrane]
   Reactome R-PFA-444433, GO:0015220
   This event has been computationally inferred from an event that has been demonstrated in another species.The inference is based on the homology mapping from PANTHER. Briefly, reactions for which all involved PhysicalEntities (in input, output and catalyst) have a mapped orthologue/paralogue (for complexes at least 75% of components must have a mapping) are inferred to the other species. High level events are also inferred for these events to allow for easier navigation.More details and caveats of the event inference in Reactome. For details on PANTHER see also: http://www.pantherdb.org/about.jsp
26. holo-FDPS dimer binds NBPs: holo-FDPS dimer [cytosol] + NBPs [cytosol] => holo-FDPS dimer:NBPs [cytosol]
   Reactome R-PFA-9717841
   This event has been computationally inferred from an event that has been demonstrated in another species.The inference is based on the homology mapping from PANTHER. Briefly, reactions for which all involved PhysicalEntities (in input, output and catalyst) have a mapped orthologue/paralogue (for complexes at least 75% of components must have a mapping) are inferred to the other species. High level events are also inferred for these events to allow for easier navigation.More details and caveats of the event inference in Reactome. For details on PANTHER see also: http://www.pantherdb.org/about.jsp
27. Elongation of docosatetraenoyl-CoA to tetracosatetraenoyl-CoA: DTA-CoA [endoplasmic reticulum lumen] + 2 NADPH [endoplasmic reticulum lumen] + Malonyl-CoA [endoplasmic reticulum lumen] => CoA-SH [endoplasmic reticulum lumen] + CO2 [endoplasmic reticulum lumen] + TTA-CoA [endoplasmic reticulum lumen] + H2O [endoplasmic reticulum lumen]
   catalyst: Homologues of ELOVL2 [endoplasmic reticulum membrane]
   Reactome R-PFA-2046095, GO:0009922, EC 2.3.1.199
   This event has been computationally inferred from an event that has been demonstrated in another species.The inference is based on the homology mapping from PANTHER. Briefly, reactions for which all involved PhysicalEntities (in input, output and catalyst) have a mapped orthologue/paralogue (for complexes at least 75% of components must have a mapping) are inferred to the other species. High level events are also inferred for these events to allow for easier navigation.More details and caveats of the event inference in Reactome. For details on PANTHER see also: http://www.pantherdb.org/about.jsp
28. PI5P is phosphorylated to PI(4,5)P2 by PIP4K2 dimers in the nucleus: ATP [nucleoplasm] + PI5P [nucleoplasm] => ADP [nucleoplasm] + PI(4,5)P2 [nucleoplasm]
   catalyst: PIP4K2 dimers [nucleoplasm]
   Reactome R-PFA-6811522, GO:0016309, EC 2.7.1.149
   This event has been computationally inferred from an event that has been demonstrated in another species.The inference is based on the homology mapping from PANTHER. Briefly, reactions for which all involved PhysicalEntities (in input, output and catalyst) have a mapped orthologue/paralogue (for complexes at least 75% of components must have a mapping) are inferred to the other species. High level events are also inferred for these events to allow for easier navigation.More details and caveats of the event inference in Reactome. For details on PANTHER see also: http://www.pantherdb.org/about.jsp
29. 2-MAG and DAG are transacylated to TAG by PNPLA2/3: 2-MAG [endoplasmic reticulum membrane] + DAG [endoplasmic reticulum membrane] => Glycerol [cytosol] + TAG [endoplasmic reticulum membrane]
   catalyst: PNPLA2/3 [endoplasmic reticulum membrane]
   Reactome R-PFA-1482647, GO:0016411, EC 2.3.1
   This event has been computationally inferred from an event that has been demonstrated in another species.The inference is based on the homology mapping from PANTHER. Briefly, reactions for which all involved PhysicalEntities (in input, output and catalyst) have a mapped orthologue/paralogue (for complexes at least 75% of components must have a mapping) are inferred to the other species. High level events are also inferred for these events to allow for easier navigation.More details and caveats of the event inference in Reactome. For details on PANTHER see also: http://www.pantherdb.org/about.jsp
30. PI3P is phosphorylated to PI(3,5)P2 by PIP5K1A/B at the plasma membrane: ATP [cytosol] + PI3P [plasma membrane] => ADP [cytosol] + PI(3,5)P2 [plasma membrane]
   catalyst: PIP5K1A/B [cytosol]
   Reactome R-PFA-1676134, GO:0000285, EC 2.7.1.150
   This event has been computationally inferred from an event that has been demonstrated in another species.The inference is based on the homology mapping from PANTHER. Briefly, reactions for which all involved PhysicalEntities (in input, output and catalyst) have a mapped orthologue/paralogue (for complexes at least 75% of components must have a mapping) are inferred to the other species. High level events are also inferred for these events to allow for easier navigation.More details and caveats of the event inference in Reactome. For details on PANTHER see also: http://www.pantherdb.org/about.jsp
31. TECR,TECRL dehydrogenate TOD-CoA to ST-CoA: TOD-CoA [cytosol] + H+ [cytosol] + NADPH [cytosol] => ST-CoA [cytosol] + NADP+ [cytosol]
   catalyst: TECR,TECRL [endoplasmic reticulum membrane]
   Reactome R-PFA-548831, GO:0017099, EC 1.3.8.9
   This event has been computationally inferred from an event that has been demonstrated in another species.The inference is based on the homology mapping from PANTHER. Briefly, reactions for which all involved PhysicalEntities (in input, output and catalyst) have a mapped orthologue/paralogue (for complexes at least 75% of components must have a mapping) are inferred to the other species. High level events are also inferred for these events to allow for easier navigation.More details and caveats of the event inference in Reactome. For details on PANTHER see also: http://www.pantherdb.org/about.jsp
32. 1,2-diacyl-glycerol 3-phosphate + H2O => 1,2-diacyl-glycerol + orthophosphate: H2O [cytosol] + 1,2-daG3P [cytosol] => Pi [cytosol] + DAG [cytosol]
   catalyst: LPIN1,2,3 [endoplasmic reticulum membrane]
   Reactome R-PFA-75899, GO:0008195, EC 3.1.3.4
   This event has been computationally inferred from an event that has been demonstrated in another species.The inference is based on the homology mapping from PANTHER. Briefly, reactions for which all involved PhysicalEntities (in input, output and catalyst) have a mapped orthologue/paralogue (for complexes at least 75% of components must have a mapping) are inferred to the other species. High level events are also inferred for these events to allow for easier navigation.More details and caveats of the event inference in Reactome. For details on PANTHER see also: http://www.pantherdb.org/about.jsp
33. 1,2-diacyl-glycerol + acyl-CoA => triacylglycerol + CoASH [DGAT1]: FACoA [cytosol] + DAG [cytosol] => CoA-SH [cytosol] + TAG [cytosol]
   catalyst: DGAT1 tetramer [endoplasmic reticulum membrane]
   Reactome R-PFA-75900, GO:0004144, EC 2.3.1.20
   This event has been computationally inferred from an event that has been demonstrated in another species.The inference is based on the homology mapping from PANTHER. Briefly, reactions for which all involved PhysicalEntities (in input, output and catalyst) have a mapped orthologue/paralogue (for complexes at least 75% of components must have a mapping) are inferred to the other species. High level events are also inferred for these events to allow for easier navigation.More details and caveats of the event inference in Reactome. For details on PANTHER see also: http://www.pantherdb.org/about.jsp
34. ELOVL1,2,3,5 elongate AA-CoA and Mal-CoA to 3ODCT-CoA: H+ [cytosol] + Mal-CoA [cytosol] + AA-CoA [cytosol] => CoA-SH [cytosol] + CO2 [cytosol] + 3ODCT-CoA [cytosol]
   catalyst: ELOVL1,2,3,5 [endoplasmic reticulum membrane]
   Reactome R-PFA-548800, GO:0009922, EC 2.3.1.199
   This event has been computationally inferred from an event that has been demonstrated in another species.The inference is based on the homology mapping from PANTHER. Briefly, reactions for which all involved PhysicalEntities (in input, output and catalyst) have a mapped orthologue/paralogue (for complexes at least 75% of components must have a mapping) are inferred to the other species. High level events are also inferred for these events to allow for easier navigation.More details and caveats of the event inference in Reactome. For details on PANTHER see also: http://www.pantherdb.org/about.jsp
35. ELOVL7 elongates ICS-CoA and Mal-CoA to 3ODC-CoA: ICS-CoA [cytosol] + H+ [cytosol] + Mal-CoA [cytosol] => CoA-SH [cytosol] + 3ODC-CoA [cytosol] + CO2 [cytosol]
   catalyst: Homologues of ELOVL7 [endoplasmic reticulum membrane]
   Reactome R-PFA-548815, GO:0009922, EC 2.3.1.199
   This event has been computationally inferred from an event that has been demonstrated in another species.The inference is based on the homology mapping from PANTHER. Briefly, reactions for which all involved PhysicalEntities (in input, output and catalyst) have a mapped orthologue/paralogue (for complexes at least 75% of components must have a mapping) are inferred to the other species. High level events are also inferred for these events to allow for easier navigation.More details and caveats of the event inference in Reactome. For details on PANTHER see also: http://www.pantherdb.org/about.jsp
36. 1-acyl LPE is acylated to PE by LPEAT: 1-acyl LPE [endoplasmic reticulum membrane] + acyl-CoA [cytosol] => CoA-SH [cytosol] + PE [endoplasmic reticulum membrane]
   catalyst: Homologues of LPCAT4 [endoplasmic reticulum membrane]
   Reactome R-PFA-1482667, GO:0003841, EC 2.3.1.51
   This event has been computationally inferred from an event that has been demonstrated in another species.The inference is based on the homology mapping from PANTHER. Briefly, reactions for which all involved PhysicalEntities (in input, output and catalyst) have a mapped orthologue/paralogue (for complexes at least 75% of components must have a mapping) are inferred to the other species. High level events are also inferred for these events to allow for easier navigation.More details and caveats of the event inference in Reactome. For details on PANTHER see also: http://www.pantherdb.org/about.jsp
37. Formation of Malonyl-CoA from Acetyl-CoA (liver): ATP [cytosol] + HCO3- [cytosol] + Ac-CoA [cytosol] => ADP [cytosol] + H+ [cytosol] + Mal-CoA [cytosol] + Pi [cytosol]
   catalyst: Btn-ACACA [cytosol]
   stimulator: CIT [cytosol]
   Reactome R-PFA-200555, GO:0003989, EC 6.4.1.2
   This event has been computationally inferred from an event that has been demonstrated in another species.The inference is based on the homology mapping from PANTHER. Briefly, reactions for which all involved PhysicalEntities (in input, output and catalyst) have a mapped orthologue/paralogue (for complexes at least 75% of components must have a mapping) are inferred to the other species. High level events are also inferred for these events to allow for easier navigation.More details and caveats of the event inference in Reactome. For details on PANTHER see also: http://www.pantherdb.org/about.jsp
38. Btn-ACACA:2Mn2+ polymer carboxylates Ac-CoA to form Mal-CoA: ATP [cytosol] + HCO3- [cytosol] + Ac-CoA [cytosol] => ADP [cytosol] + H+ [cytosol] + Mal-CoA [cytosol] + Pi [cytosol]
   catalyst: Btn-ACACA:2Mn2+ polymer [cytosol]
   stimulator: CIT [cytosol]
   Reactome R-PFA-75851, GO:0046949, GO:0003989, EC 6.4.1.2
   This event has been computationally inferred from an event that has been demonstrated in another species.The inference is based on the homology mapping from PANTHER. Briefly, reactions for which all involved PhysicalEntities (in input, output and catalyst) have a mapped orthologue/paralogue (for complexes at least 75% of components must have a mapping) are inferred to the other species. High level events are also inferred for these events to allow for easier navigation.More details and caveats of the event inference in Reactome. For details on PANTHER see also: http://www.pantherdb.org/about.jsp
39. GPX4-2 reduces 18(S)-HpEPE to 18(S)-HEPE: 18(S)-HpEPE [cytosol] + 2 GSH [cytosol] => 18(S)-HEPE [cytosol] + H2O [cytosol] + GSSG [cytosol]
   catalyst: GPX4-2 [cytosol]
   Reactome R-PFA-9018868, GO:0047066, EC 1.11.1.12
   This event has been computationally inferred from an event that has been demonstrated in another species.The inference is based on the homology mapping from PANTHER. Briefly, reactions for which all involved PhysicalEntities (in input, output and catalyst) have a mapped orthologue/paralogue (for complexes at least 75% of components must have a mapping) are inferred to the other species. High level events are also inferred for these events to allow for easier navigation.More details and caveats of the event inference in Reactome. For details on PANTHER see also: http://www.pantherdb.org/about.jsp
40. ACOT2,9,THEM4,5 hydrolyse MCFA-CoA, LCFA-CoA: H2O [mitochondrial matrix] + MCFA-CoA, LCFA-CoA [mitochondrial matrix] => CoA-SH [mitochondrial matrix] + MCFA, LCFA [mitochondrial matrix] + H+ [mitochondrial matrix]
   catalyst: ACOT9 [mitochondrial matrix]
   Reactome R-PFA-5690066, GO:0006637, GO:0047617, EC 3.1.2.20
   This event has been computationally inferred from an event that has been demonstrated in another species.The inference is based on the homology mapping from PANTHER. Briefly, reactions for which all involved PhysicalEntities (in input, output and catalyst) have a mapped orthologue/paralogue (for complexes at least 75% of components must have a mapping) are inferred to the other species. High level events are also inferred for these events to allow for easier navigation.More details and caveats of the event inference in Reactome. For details on PANTHER see also: http://www.pantherdb.org/about.jsp
41. PC is converted to PS by PTDSS1: PC [endoplasmic reticulum membrane] + L-Ser [cytosol] => PS [endoplasmic reticulum membrane] + Cho [cytosol]
   catalyst: PTDSS1 [endoplasmic reticulum membrane]
   Reactome R-PFA-1483186, GO:0016740, EC 2
   This event has been computationally inferred from an event that has been demonstrated in another species.The inference is based on the homology mapping from PANTHER. Briefly, reactions for which all involved PhysicalEntities (in input, output and catalyst) have a mapped orthologue/paralogue (for complexes at least 75% of components must have a mapping) are inferred to the other species. High level events are also inferred for these events to allow for easier navigation.More details and caveats of the event inference in Reactome. For details on PANTHER see also: http://www.pantherdb.org/about.jsp
42. SCD desaturates ST-CoA to OLE-CoA: 2 Fe(2+)Cb5 [cytosol] + ST-CoA [cytosol] + 2 H+ [cytosol] + O2 [cytosol] => 2 Fe(3+)Cb5 [cytosol] + OLE-CoA [cytosol] + 2 H2O [cytosol]
   catalyst: SCD dimer [endoplasmic reticulum membrane]
   Reactome R-PFA-5690565, GO:0004768, EC 1.14.19.1
   This event has been computationally inferred from an event that has been demonstrated in another species.The inference is based on the homology mapping from PANTHER. Briefly, reactions for which all involved PhysicalEntities (in input, output and catalyst) have a mapped orthologue/paralogue (for complexes at least 75% of components must have a mapping) are inferred to the other species. High level events are also inferred for these events to allow for easier navigation.More details and caveats of the event inference in Reactome. For details on PANTHER see also: http://www.pantherdb.org/about.jsp
43. MFSD2A transports LPC from extracellular region to plasma membrane: Na+ [extracellular region] + LPC (22:6) [extracellular region] => LPC (22:6) [cytosol] + Na+ [cytosol]
   catalyst: MFSD2A [plasma membrane]
   Reactome R-PFA-8865637, GO:0120014
   This event has been computationally inferred from an event that has been demonstrated in another species.The inference is based on the homology mapping from PANTHER. Briefly, reactions for which all involved PhysicalEntities (in input, output and catalyst) have a mapped orthologue/paralogue (for complexes at least 75% of components must have a mapping) are inferred to the other species. High level events are also inferred for these events to allow for easier navigation.More details and caveats of the event inference in Reactome. For details on PANTHER see also: http://www.pantherdb.org/about.jsp
44. Conversion of Glycerol to Glycerol-3-phosphate: ATP [cytosol] + Glycerol [cytosol] => ADP [cytosol] + G3P [cytosol]
   catalyst: GK,GK2,GK3P [cytosol]
   Reactome R-PFA-75887, GO:0004370, EC 2.7.1.30
   This event has been computationally inferred from an event that has been demonstrated in another species.The inference is based on the homology mapping from PANTHER. Briefly, reactions for which all involved PhysicalEntities (in input, output and catalyst) have a mapped orthologue/paralogue (for complexes at least 75% of components must have a mapping) are inferred to the other species. High level events are also inferred for these events to allow for easier navigation.More details and caveats of the event inference in Reactome. For details on PANTHER see also: http://www.pantherdb.org/about.jsp
45. PETA and CTP are condensed to CDP-ETA by PCY2: PETA [cytosol] + CTP [cytosol] => CDP-ETA [cytosol] + PPi [cytosol]
   catalyst: PCYT2 dimer [endoplasmic reticulum membrane]
   Reactome R-PFA-1483190, GO:0004306, EC 2.7.7.14
   This event has been computationally inferred from an event that has been demonstrated in another species.The inference is based on the homology mapping from PANTHER. Briefly, reactions for which all involved PhysicalEntities (in input, output and catalyst) have a mapped orthologue/paralogue (for complexes at least 75% of components must have a mapping) are inferred to the other species. High level events are also inferred for these events to allow for easier navigation.More details and caveats of the event inference in Reactome. For details on PANTHER see also: http://www.pantherdb.org/about.jsp
46. PI(3,4)P2 is phosphorylated to PI(3,4,5)P3 by PIP5K1A-C at the plasma membrane: ATP [cytosol] + PI(3,4)P2 [plasma membrane] => ADP [cytosol] + PI(3,4,5)P3 [plasma membrane]
   catalyst: PIP5K1A-C [cytosol]
   Reactome R-PFA-1675773, GO:0052742
   This event has been computationally inferred from an event that has been demonstrated in another species.The inference is based on the homology mapping from PANTHER. Briefly, reactions for which all involved PhysicalEntities (in input, output and catalyst) have a mapped orthologue/paralogue (for complexes at least 75% of components must have a mapping) are inferred to the other species. High level events are also inferred for these events to allow for easier navigation.More details and caveats of the event inference in Reactome. For details on PANTHER see also: http://www.pantherdb.org/about.jsp
47. ABCB11 transports bile salts from cytosol to extracellular region: ATP [cytosol] + bile salts [cytosol] + H2O [cytosol] => ADP [cytosol] + H+ [cytosol] + bile salts [extracellular region] + Pi [cytosol]
   catalyst: Homologues of ABCB11 [plasma membrane]
   Reactome R-PFA-193362, GO:0015432
   This event has been computationally inferred from an event that has been demonstrated in another species.The inference is based on the homology mapping from PANTHER. Briefly, reactions for which all involved PhysicalEntities (in input, output and catalyst) have a mapped orthologue/paralogue (for complexes at least 75% of components must have a mapping) are inferred to the other species. High level events are also inferred for these events to allow for easier navigation.More details and caveats of the event inference in Reactome. For details on PANTHER see also: http://www.pantherdb.org/about.jsp
48. DHAP is converted to G3P by GPD1/GPD1L: DHAP [cytosol] + NADH [cytosol] + H+ [cytosol] => NAD+ [cytosol] + G3P [cytosol]
   catalyst: GPD1/GPD1L homodimer [cytosol]
   Reactome R-PFA-75889, GO:0047952, EC 1.1.1.94
   This event has been computationally inferred from an event that has been demonstrated in another species.The inference is based on the homology mapping from PANTHER. Briefly, reactions for which all involved PhysicalEntities (in input, output and catalyst) have a mapped orthologue/paralogue (for complexes at least 75% of components must have a mapping) are inferred to the other species. High level events are also inferred for these events to allow for easier navigation.More details and caveats of the event inference in Reactome. For details on PANTHER see also: http://www.pantherdb.org/about.jsp
49. 1-acyl LPA is acylated to PA by AGPAT (LPAAT): 1-acyl LPA [cytosol] + acyl-CoA [cytosol] => CoA-SH [cytosol] + PA [endoplasmic reticulum membrane]
   catalyst: AGPAT [endoplasmic reticulum membrane]
   Reactome R-PFA-75885, GO:0003841, EC 2.3.1.51
   This event has been computationally inferred from an event that has been demonstrated in another species.The inference is based on the homology mapping from PANTHER. Briefly, reactions for which all involved PhysicalEntities (in input, output and catalyst) have a mapped orthologue/paralogue (for complexes at least 75% of components must have a mapping) are inferred to the other species. High level events are also inferred for these events to allow for easier navigation.More details and caveats of the event inference in Reactome. For details on PANTHER see also: http://www.pantherdb.org/about.jsp
50. PI is phosphorylated to PI5P by PIP5K1A/B at the plasma membrane: ATP [cytosol] + PI [plasma membrane] => ADP [cytosol] + PI5P [plasma membrane]
   catalyst: PIP5K1A/B [cytosol]
   Reactome R-PFA-1675810, GO:0052810, EC 2.7.1
   This event has been computationally inferred from an event that has been demonstrated in another species.The inference is based on the homology mapping from PANTHER. Briefly, reactions for which all involved PhysicalEntities (in input, output and catalyst) have a mapped orthologue/paralogue (for complexes at least 75% of components must have a mapping) are inferred to the other species. High level events are also inferred for these events to allow for easier navigation.More details and caveats of the event inference in Reactome. For details on PANTHER see also: http://www.pantherdb.org/about.jsp
51. ABCC1,ABCG2 transport C18-S1P to extracellular region: ATP [cytosol] + C18-S1P [cytosol] + H2O [cytosol] => ADP [cytosol] + H+ [cytosol] + Pi [cytosol] + C18-S1P [extracellular region]
   catalyst: HC-ABCG2 [plasma membrane]
   Reactome R-PFA-9843721, GO:0046624
   This event has been computationally inferred from an event that has been demonstrated in another species.The inference is based on the homology mapping from PANTHER. Briefly, reactions for which all involved PhysicalEntities (in input, output and catalyst) have a mapped orthologue/paralogue (for complexes at least 75% of components must have a mapping) are inferred to the other species. High level events are also inferred for these events to allow for easier navigation.More details and caveats of the event inference in Reactome. For details on PANTHER see also: http://www.pantherdb.org/about.jsp
52. 1-acyl LPS is acylated to PS by LPSAT: acyl-CoA [cytosol] + 1-acyl LPS [endoplasmic reticulum membrane] => CoA-SH [cytosol] + PS [endoplasmic reticulum membrane]
   catalyst: Homologues of LPCAT4 [endoplasmic reticulum membrane]
   Reactome R-PFA-1482636, GO:0003841, EC 2.3.1.51
   This event has been computationally inferred from an event that has been demonstrated in another species.The inference is based on the homology mapping from PANTHER. Briefly, reactions for which all involved PhysicalEntities (in input, output and catalyst) have a mapped orthologue/paralogue (for complexes at least 75% of components must have a mapping) are inferred to the other species. High level events are also inferred for these events to allow for easier navigation.More details and caveats of the event inference in Reactome. For details on PANTHER see also: http://www.pantherdb.org/about.jsp
53. PC:PITPNB is transported from the Golgi membrane to the ER membrane: PC:PITPNB [Golgi membrane] => PC:PITPNB [endoplasmic reticulum membrane]
   catalyst: PC:PITPNB [Golgi membrane]
   Reactome R-PFA-1483211, GO:0120019
   This event has been computationally inferred from an event that has been demonstrated in another species.The inference is based on the homology mapping from PANTHER. Briefly, reactions for which all involved PhysicalEntities (in input, output and catalyst) have a mapped orthologue/paralogue (for complexes at least 75% of components must have a mapping) are inferred to the other species. High level events are also inferred for these events to allow for easier navigation.More details and caveats of the event inference in Reactome. For details on PANTHER see also: http://www.pantherdb.org/about.jsp